Reaction: butanal (MNXM1017) + a quinol (MNXM4100) = Quinone (MNXM1776) + butan-1-ol (MNXM3230)
Not balanced or not checked.

The same reaction in each source database:
- KEGG: 1-Butanol + Quinone <=> Butanal + Hydroquinone

Names: butan-1-ol:quinone oxidoreductase; 1-butanol dehydrogenase (quinone)
EC numbers: 1.1.5.11 (1-butanol dehydrogenase (quinone))
Source identifiers: KEGG R11344
MetaNetX MNXR114641
